Causal activity model. Organism: Saccharomyces cerevisiae S288C.

1. acetyl-CoA synthetase activity, enabled by ACS1 [GO_REF:0000123]
   acetate + ATP(4-) + coenzyme A(4-) => diphosphoric acid + adenosine 5'-monophosphate(2-) + acetyl-CoA(4-) [GO_REF:0000123]
   occurs in: cytosol [GO_REF:0000123]
   part of: acetyl-CoA biosynthetic process [GO_REF:0000123]

2. acetyl-CoA synthetase activity, enabled by ACS2 [GO_REF:0000123]
   coenzyme A(4-) + acetate + ATP(4-) => adenosine 5'-monophosphate(2-) + diphosphoric acid + acetyl-CoA(4-) [GO_REF:0000123]
   occurs in: cytosol [GO_REF:0000123]
   part of: acetyl-CoA biosynthetic process [GO_REF:0000123]

Gene products: ACS1, ACS2

Model: acetate utilization